Target: CELA3A
Organism: Homo sapiens
Identifier: P09093
Protein name: Chymotrypsin-like elastase family member 3A

Regulation collected from pathway and interaction resources:
AR (Androgen receptor) regulates transcription of CELA3A [HTRIdb; PMID 20610535]

Intercellular roles and location: ecm, ecm regulator, extracellular, intracellular, secreted